# SPTBN4 (spectrin beta, non-erythrocytic 4)

Organism: Homo sapiens
Source: PhosphoSitePlus regulatory sites

Modified sites with a known effect (1):
- S2254 phosphorylation: RRPERQEsVDQSEEA | function: protein degradation; molecular association, regulation | process: cell growth, induced; transcription, induced; signaling pathway regulation | protein binding: STAT3 (disrupted) | note: induces ?IV-spectrin/STAT3 pathway | PMID 34153319

Protein type: Cytoskeletal; Motility/polarity/chemotaxis
UniProt: Q9H254
